Association Study of Androgen Signaling Pathway Genes in Polycystic Ovary Syndrome
Association Study of Androgen Signaling Pathway Genes in Polycystic Ovary Syndrome. Aline Ketefian, et al. Fertil Steril. ;105(2):467-473.e4. PMC4744098, F1

Shaded chaperone and co-chaperones are those whose genes were included in this study. The first chaperone to interact with the AR as it is translated on the ribosome is Hsp70 and its co-chaperone Hsp40. Together, these proteins prevent irreversible aggregation of the AR in the cytoplasm. Next, Hip, another Hsp70 co-chaperone, prolongs the interaction of the AR and this intermediate chaperone complex. Hop then forms a bridge between Hsp70 and Hsp90 using tetratricopeptide repeat (TPR) domains, which mediate protein-protein interactions. Next, co-chaperone p23 binds to Hsp90 to stabilize the AR in this intermediate conformation, while Hip, Hop, and Hsp70 dissociate. The release of Hop allows other TPR-containing co-chaperones, including FKBP52 and SGTA, to compete for the TPR binding site on Hsp90. FKBP52 binding generates the final complex prior to hormone binding. Upon hormone binding, the AR is transformed into the DNA-binding active state. Hormone binding leads to dissociation of the AR from the chaperone complex. However, Hsp70 and Hsp40 re-associate, and assist in transporting the AR across the nuclear membrane. In the nucleus, Hsp70 and Bag-1 (a Hsp70 co-chaperone) are recruited with the AR to promoter regions of AR target genes. Bag-1 is thought to upregulate AR transcriptional activity, binding directly to the N-terminal domain of the AR which contains its major transactivation function. Degradation of structurally unsound AR occurs via the ubiquitin-proteasome pathway. CHIP (not depicted), a TPR-containing Hsp70 co-chaperone, interacts with the complex at multiple stages to cause dissociation and loss of ligand binding ability. This is followed by ubiquitylation and degradation via the proteasome.
